Curated chemical-gene interactions, Comparative Toxicogenomics Database
Organism: Homo sapiens

The compound results in decreased expression of protein:
- BCL2, CCND1 (PMID 36111830)

The compound results in increased phosphorylation of protein:
- EIF4EBP1, RPS6KB1 (PMID 33781819)

The compound results in increased expression of protein modified form:
- CASP3 (PMID 36111830)

The compound results in increased expression of protein:
- CDKN1A (PMID 36111830)

The compound results in increased lipidation of protein:
- MAP1LC3B (PMID 36111830)

The compound results in decreased phosphorylation of protein:
- MTOR (PMID 36111830)

Interactions in context:
- the compound inhibits the reaction [tributyltin results in decreased expression of CCNB1 protein] (PMID 26961604)
- the compound inhibits the reaction [tributyltin results in decreased expression of CDC25C protein] (PMID 26961604)
- the compound inhibits the reaction [SLC1A5 protein affects the reaction [sodium arsenite results in increased phosphorylation of EIF4EBP1 protein]] (PMID 33781819)
- the compound promotes the reaction [sodium arsenite results in increased phosphorylation of EIF4EBP1 protein] (PMID 33781819)
- 3-methyladenine inhibits the reaction [the compound results in increased lipidation of MAP1LC3B protein] (PMID 36111830)
- Acetylcysteine inhibits the reaction [the compound results in increased lipidation of MAP1LC3B protein] (PMID 36111830)
- 3-methyladenine inhibits the reaction [the compound results in decreased phosphorylation of MTOR protein] (PMID 36111830)
- the compound inhibits the reaction [SLC1A5 protein affects the reaction [sodium arsenite results in increased phosphorylation of RPS6KB1 protein]] (PMID 33781819)
- the compound promotes the reaction [sodium arsenite results in increased phosphorylation of RPS6KB1 protein] (PMID 33781819)

Effects on cell and tissue processes:
- 3-methyladenine inhibits the reaction [the compound results in decreased activation of protein kinase B activity], in Kidney, Cell Line, Tumor (PMID 36111830)
- the compound results in decreased activation of protein kinase B activity, in Kidney, Cell Line, Tumor (PMID 36111830)
- the compound inhibits the reaction [epigallocatechin gallate results in decreased cellular metabolic process], in Blood, Cell Line, Tumor (PMID 31857147)
- the compound results in increased negative regulation of cell migration, in Kidney, Cell Line, Tumor (PMID 36111830)
- the compound results in increased negative regulation of cell population proliferation, in Kidney, Cell Line, Tumor (PMID 36111830)
- the compound results in increased negative regulation of G1/S transition of mitotic cell cycle, in Kidney, Cell Line, Tumor (PMID 36111830)
- the compound results in increased negative regulation of mitochondrial membrane potential, in Kidney, Cell Line, Tumor (PMID 36111830)
- the compound inhibits the reaction [tributyltin results in increased negative regulation of mitotic cell cycle], in Embryo, Mammalian, Cell Line, Tumor (PMID 26961604)
- 3-methyladenine inhibits the reaction [the compound results in increased negative regulation of phosphatidylinositol 3-kinase activity], in Kidney, Cell Line, Tumor (PMID 36111830)
- the compound results in increased negative regulation of phosphatidylinositol 3-kinase activity, in Kidney, Cell Line, Tumor (PMID 36111830)
- the compound results in increased positive regulation of apoptotic process, in Kidney, Cell Line, Tumor (PMID 36111830)
- the compound results in increased positive regulation of autophagy, in Kidney, Cell Line, Tumor (PMID 36111830)
- the compound results in increased positive regulation of reactive oxygen species biosynthetic process, in Kidney, Cell Line, Tumor (PMID 36111830)
- the compound results in increased positive regulation of release of cytochrome c from mitochondria, in Kidney, Cell Line, Tumor (PMID 36111830)

Compound: dimethyl alpha-ketoglutarate (MeSH C541783)
